ZNF646: pathway-derived functional interactions
Reactome functional interaction network. Organism: Homo sapiens.

- ZNF646 is acted on by [expression control] EGR1, FOSL1, GABPA, ZNF263.